Complex: Igsf9b-Nlgn2-Magi2 complex
Species: Rattus norvegicus
Database: CORUM
Description: Magi2 (Sscam) bridges Igsf9b and neuroligin 2. The formation of the ternary complex containing Igsf9b, Sscam, and neuroligin 2 can be driven bidirectionally, initiating from neuroligin 2 or Igsf9b.
Functions: inhibitory synapse assembly
Cell line: HEK293T cells
Purification: coimmunoprecipitation
Reference: PMID 23751499

Subunits (3):
- Igsf9b (immunoglobulin superfamily, member 9B): Protein turtle homolog B
- Magi2 (membrane associated guanylate kinase, WW and PDZ domain containing 2): Membrane-associated guanylate kinase, WW and PDZ domain-containing protein 2
- Nlgn2 (neuroligin 2): Neuroligin-2
